Ortholog: U6 spliceosomal RNA
KEGG ortholog K14280
Symbol: U6snRNA

Pathways
- Spliceosome (map03040)

Functional classification
- KEGG Orthology (KO) > Brite Hierarchies > Protein families: genetic information processing > Spliceosome
- KEGG Orthology (KO) > Brite Hierarchies > RNA family > Non-coding RNAs
- Spliceosome > Splicing related RNAs
- Non-coding RNAs > Small non-coding RNA > Small nuclear RNA

Genes in model organisms
- Homo sapiens (human): RNU6-9, RNU6-7, RNU6-8, RNU6-2, 124900488, 124900632, 124900883, 124900884, 124900885, 124900887, 124901516, 124901518, 124902331, 124902333, 124902335, 124902818, 124903091, 124903275, 124903414, 124904107, 124904108, 124904109, 124904694, 124904697, 124904706, 124904727, 124904986, 124905168, 124905169, 124905264, 124905313, 124905326, 124905327, 124905334, 124905519, 124906338, 124907960, 124907961, 124908124, RNU6-1
- Mus musculus (house mouse): Gm24701, Gm24797, Gm26325, Gm22302, Gm26062, Gm24708, Gm26176, Gm22747, Gm25790, Gm25405, Gm22822, Gm26054, Gm23103, Gm23815, Gm22969, Gm24414, Gm22444, Gm24464, Gm23445, Gm23714, Gm24596, Gm23614, Gm25815, Gm57519, Gm57520, Gm57521, Gm26331, Gm26427, Gm24693, Gm24205, Gm22044, Gm23627, Gm24445, Gm22509, Gm25321, Gm23677, Gm22305, Gm22229, Gm25064, Gm29163, Gm22821, Gm22286, Gm22169, Gm26189, Gm22060, Gm23730, Gm23057, Gm26435, Gm23248, Gm22069, Gm25401, Gm25256, Gm24486, Gm25709, Gm22623, Gm26239, Gm24019, Gm26243, Gm26180, Gm22995, Gm23191, Gm22911, Gm24168, Gm25626, Gm25794, Gm22829, Gm23790, Gm22070, Gm25596, Gm23041, Gm25740, Gm26122, Gm23805, Gm22950, Gm23966, Gm22549, Gm22260, Gm24465, Gm23422, Gm25524, Gm23460, Gm25829, Gm23934, Gm22360, Gm22756, Gm26245, Gm24267, Gm22114, Gm24182, Gm25457, Gm23523, Gm25142, Gm23247, Gm24612, Gm25930, Gm23507, Gm25337, Gm24803, Gm26324, Gm24856, Gm24149, Gm23520, Gm23506, Gm22061, Gm25929, Gm26128, Gm25799, Gm22170, Gm22246, Gm23732, Gm26071, Gm22749, Gm23298, Gm24859, Gm23296, Gm24142, Gm25538, Gm25801, Gm24499, Gm24873, Gm24870, Gm24863, Gm24261, Gm24018, Gm25020, Gm25186, Gm24540, Gm22823, Gm24424, Gm25670, Gm25380, Gm26228, Gm26328, Gm23629, Gm23622, Gm23217, Gm24753, Gm25101, Gm26178, Gm23144, Gm22951, Gm25987, Gm24144, Gm24204, Gm25652, Gm26295, Gm25547, Gm24968, Gm23355, Gm22448, Gm22977, Gm24754, Gm24722, Gm24389, Gm22645, Gm23649, Gm22474, Gm25618, Gm25935, Gm23947, Gm24492, Gm23186, Gm23421, Gm26378, Gm23512, Gm23610, Gm22886, Gm25453, Gm25739, Gm26430, Gm24292, Gm22259, Gm22264, Gm24521, Gm25431, Gm23095, Gm24319, Gm22443, Gm22113, Gm26207, Gm25023, Gm24535, Gm22062, Gm26314, Gm24268, Gm26441, Gm23516, Gm25629, Gm23794, Gm22580, Gm26317, Gm22288, Gm22057, Gm25793, Gm23678, Gm26125, Gm22550, Gm25207, Gm25812, Gm24592, Gm23463, Gm26496, Gm25583, Gm22352, Gm25258, Gm26127, Gm22502, Gm23452, Gm23369, Gm23814, Gm23503, Gm23846, Gm25512, Gm26204, Gm24614, Gm22505, Gm25080, Gm23733, Gm23379, Gm26166, Gm23096, Gm23941, Gm23725, Gm22458, Gm25681, Gm25039, Gm25199, Gm25127, Gm22798, Gm25869, Gm22682, Gm24260, Gm22295, Gm24458, Gm24584, Gm26465, Gm24099, Gm24762, Gm24978, Gm24967, Gm22092, Gm25173, Gm23412, Gm24317, Gm25137, Gm22685, Gm24448, Gm24897, Gm25937, Gm24121, Gm24538, Gm24311, Gm23570, Gm25211, Gm23092, Gm24242, Gm22450, Gm25672, Gm25473, Gm22308, Gm23151, Gm25737, Gm26058, Gm23924, Gm24565, Gm25021, Gm25327, Gm23648, Gm22363, Gm23002, Rnu6
- Drosophila melanogaster (fruit fly): snRNA:U6:96Aa, snRNA:U6:96Ac, snRNA:U6:96Ab
- Caenorhabditis elegans (nematode): C28A5.7, F54C8.10, K09B11.19
- Saccharomyces cerevisiae (budding yeast): SNR6
- Arabidopsis thaliana (thale cress): U6-26, U6-1, U6.4, U6.3, U6.5, U6.6, U6-29
- Rattus norvegicus (rat): Rnu6-8, 120093285, 120093287, 120094049, 120094050, 120094054, 120094553, 120094556, U6l12, 120095500, 120095806, 120095807, 120096093, 120096094, 120096742, 120096746, 120096869, 120096870, 120097296, 120098040, 120098427, 120098428, 120099040, 120099041, 120099555, 120100128, 120100129, 120100134, Rnu6-95, Rnu6-317, Rnu6-525, 120100142, 120100145, Rnu6-856, 120100161, 120101144, 120101154, 120101157, 120101158, 120101160, 120101934, 120102133, 120102134, 120102563, 120102565, U6l8, 120102576, Rnu6-936, 120103203, 120103385, 120103386

References
- Yu AT et al. Pseudouridines in spliceosomal snRNAs. Protein Cell 2:712-25 (2011) doi:10.1007/s13238-011-1087-1
- Kunkel GR and Pederson T. Upstream elements required for efficient transcription of a human U6 RNA gene resemble those of U1 and U2 genes even though a different polymerase is used. Genes Dev 2:196-204 (1988) PMID:3360322
